methylmalonyl-CoA mutase (Protein sbm, sbm, UniProt P27253)

Organism: Escherichia coli K-12
Cofactors: Adenosylcobalamin
EC: 5.4.99.2
Copies in the complex: 2

Function:
Involved in isomerase activity. Specific function unknown.

Reactions catalysed:
Succinyl-CoA => Methylmalonyl-CoA
Succinyl-CoA <=> R-Methylmalonyl-CoA